# Hepatitis B
KEGG disease H00412
Also called: Hepatitis B virus (HBV) infection
Category: Viral infectious disease

Hepatitis B is an infectious disease caused by hepatitis B virus (HBV) belonging to the Hepadnaviridae family of dsDNA-RT viruses. Both acute and chronic hepatitis B can be caused by blood-borne HBV infections. The risk of developing chronic hepatitis B is directly related to the age of first infection, much higher for infants. Chronic hepatitis B may eventually lead to cirrhosis and hepatocellular carcinoma.

Genes
* IFNAR2 (susceptibility) (interferon alpha and beta receptor subunit 2)
* IFNGR1 (susceptibility) (interferon gamma receptor 1)
* IL10RB (susceptibility) (interleukin 10 receptor subunit beta)

Pathogens
* Hepatitis B virus (HBV)

Networks
* Hepatitis B virus (HBV) (nt06162)

Drugs
* Lamivudine
* Tenofovir disoproxil fumarate
* Adefovir dipivoxil
* Entecavir
* Telbivudine
* Tenofovir alafenamide fumarate
* Hepatitis B immune globulin
* Interferon alfa-2b
* Peginterferon alfa-2a

Disease pathway maps
* Hepatitis B (hsa05161)

Parent group
* Viral hepatitis
* Fulminant hepatic failure

Classification
* Human diseases in ICD-11 classification > 01 Certain infectious or parasitic diseases > Viral hepatitis > 1E50  Acute viral hepatitis
* Human diseases in ICD-11 classification > 01 Certain infectious or parasitic diseases > Viral hepatitis > 1E51  Chronic viral hepatitis
* Genome-based classification of infectious diseases > Viral infections > Infections caused by dsDNA-RT viruses
* Infectious diseases by law in Japan [br08406.html]

Cross-references
* ICD-11: 1E50.1 1E51.0
* MeSH: D006509
* MedlinePlus: 000279
* OMIM: 610424

References
* Nebbia G et al. Hepatitis B infection: current concepts and future challenges. QJM 105:109-13 (2012) doi:10.1093/qjmed/hcr270
* Pramoolsinsup C. Management of viral hepatitis B. J Gastroenterol Hepatol 17 Suppl:S125-45 (2002) doi:10.1046/j.1440-1746.17.s1.3.x
* Tan YJ. Hepatitis B virus infection and the risk of hepatocellular carcinoma. World J Gastroenterol 17:4853-7 (2011) doi:10.3748/wjg.v17.i44.4853
* Frodsham AJ et al. Class II cytokine receptor gene cluster is a major locus for hepatitis B persistence. Proc Natl Acad Sci U S A 103:9148-53 (2006) PMID:16757563 [IFNAR2, IL10RB]
* Zhou J et al. A regulatory polymorphism in interferon-gamma receptor 1 promoter is associated with the susceptibility to chronic hepatitis B virus infection. Immunogenetics 61:423-30 (2009) PMID:19488747 [IFNGR1]
